Regulon: mqsA regulon
Species: Escherichia coli K-12 MG1655
Database: CoryneRegNet 7
Regulator gene: b3021, antitoxin of the MqsRA TA system/DNA-binding transcriptional repressor MqsA

Repressed targets (8):
Operon starting at b1040
  - csgE (b1039), curli assembly component CsgE: experimental (RegulonDB)
  - csgG (b1037), curli secretion channel: experimental (RegulonDB)
  - csgF (b1038), curli assembly component CsgF: experimental (RegulonDB)
  - csgD (b1040), DNA-binding transcriptional dual regulator CsgD: site TAACCTTAAGGTT, experimental (RegulonDB)
Operon starting at b3022
  - mqsR (b3022), mRNA interferase toxin MqsR: site TAACCTAAAAGGTTA and GCACCTAAAAGGTTA, experimental (RegulonDB)
  - mqsA (b3021), antitoxin of the MqsRA TA system/DNA-binding transcriptional repressor MqsA: experimental (RegulonDB)
- cspD (b0880), DNA replication inhibitor CspD: site CCACTTAACAGTACCCTT and GCCAACGATAGATGATAG, experimental (RegulonDB)
Operon starting at b2742
  - rpoS (b2741), RNA polymerase sigma factor RpoS: site CCACCTGCAAGGTCT, experimental (RegulonDB)
